Pathway: glycogen biosynthesis
Organism: Cryptococcus deneoformans (strain JEC21 / ATCC MYA-565) (Cryptococcus neoformans var. neoformans serotype D)

Class: Glycan biosynthesis

Member: 1,4-alpha-glucan-branching enzyme, gene GLC3 (CNA03810), UniProt P0CN82, EC 2.4.1.18
  Transfers a segment of a (1->4)-alpha-D-glucan chain to a primary hydroxy group in a similar glucan chain.
  Location: Cytoplasm
  Evidence for the pathway: by similarity
